EIF2S1: innate immunity interactions
Curated in InnateDB. Organism: Homo sapiens.

- RNF2 interacts with EIF2S1 (physical association). anti bait coimmunoprecipitation, epithelial cell, prostate gland, PMID 24457600; affinity chromatography technology, PMID 24457600